EC 1.5.1 (BRENDA)
BRENDA pathways: vitamin B12 metabolism
KEGG pathways: Arginine and proline metabolism; Biosynthesis of secondary metabolites; Biosynthesis of type II polyketide products; Lysine degradation; Methane metabolism; Microbial metabolism in diverse environments; Riboflavin metabolism; Tropane, piperidine and pyridine alkaloid biosynthesis; Tryptophan metabolism
MetaCyc pathways: 5,6-dimethylbenzimidazole biosynthesis I (aerobic); L-lysine degradation II (L-pipecolate pathway); L-lysine degradation V; N-hydroxy-L-pipecolate biosynthesis; ajmaline and sarpagine biosynthesis; apicidin F biosynthesis; apicidin biosynthesis; bacterial bioluminescence; dibenzothiophene desulfurization; formaldehyde oxidation VI (H4MPT pathway); gamma-coniciene and coniine biosynthesis; two-component alkanesulfonate monooxygenase